SLC12A3 homodimer
Homo sapiens, CORUM

The thiazide-sensitive NaCl cotransporter (NCC) is responsible for the reabsorption of 5% of the filtered load of NaCl in the kidney. Chemical cross-linking with dithiobispropionimidate eliminated the low molecular weight bands and increased the intensity of the high molecular weight bands, indicating that NCC is present in multimeric complexes. Co-expression of HA- and FLAG-tagged NCC followed by co-immunoprecipitation demonstrated that these multimers contained at least two complex-glycosylated NCC proteins. The dimeric nature of the multimers was further substantiated by sucrose gradient centrifugation yielding a peak of approximately 310 kDa.

Synonyms: NCC homodimer
Functions: sodium:potassium:chloride symporter activity; monoatomic ion transmembrane transport; sodium ion transmembrane transport; chloride transmembrane transport; potassium ion import across plasma membrane
Drugs: NCC (SLC12A3) activity is specifically inhibited by thiazide type diuretics, with the following potency profile: polythiazide > metolazone > bendroflumethiazide > trichloromethiazide > chlorthalidone (PMID: 19474192). The indapamide blocks NaCl transport in the distal convoluted tubule of the kidney by inhibiting the NaCl cotransporter NCC (SLC12A3) (PMID: 28274923). NCC (SLC12A3) activytyis is inhibited by hydroflumethiazide (PMID: 19564550). Hydrochlorothiazide has an inhibitory effect on NCC activity (PMID: 28274929).
Purification: coimmunoprecipitation; cosedimentation through density gradient
Reference: PMID 12704198

Subunits (1):
- SLC12A3 (solute carrier family 12 member 3): Solute carrier family 12 member 3; 2 copies
